Organism: Homo sapiens
Source: CollecTRI
Content: signed transcription factor to target gene interactions collected from curated and text-mined resources

Activated targets (1):
- CDKN1A (cyclin dependent kinase inhibitor 1A): NTNU curated; PMID 15660129

Targets with no sign in the literature, counted as activated by default (1):
- IGF2 (insulin like growth factor 2): TRRUST; PMID 20966046

Transcription factor: DDX5 (DEAD-box helicase 5)
